Organism: Rattus norvegicus
Source: PhosphoSitePlus regulatory sites

Modified sites with a known effect (1):
- S345 phosphorylation: ELSKTQTsISRATKS | domain PK_Tyr_Ser-Thr | function: intracellular localization | PMID 38151997

Protein: Mlkl (mixed lineage kinase domain like pseudokinase)
Protein type: KINASE; Kinase, protein; Protein kinase, Ser/Thr (non-receptor); Protein kinase, TKL
UniProt: D3ZKP6
